MHF2 (SGD:S000028520)
Organism: Saccharomyces cerevisiae S288C
Type: Gene Ontology causal activity model

Annotated activities:
- MHF2 has no recorded molecular function [no data found: GO_REF:0000015]
- MHF2 acts in DNA damage response [genetic interaction: PMID 20347428]
Other statements:
- MHF2 (part of FANCM-MHF complex) [direct assay: PMID 22325783]